Candidate Homo sapiens genes, from OCR of the figure and alias matching: PTCH1, SMO, SUFU, GLI1, GLI2

Caption: Hedgehog signalling. (A) Hedgehog ligands (Hhl) bind to PTCH1 and unrepress SMO with activation of GLI and target genes. (B) The tumor produces Hhl and stimulates itself. (C) Tumor cells produce Hhl and activate signaling in nonmalignant cells. In turn, other signaling pathways are activated and stimulate tumor growth (arrow). (D) Stromal cells produce the Hhl required for tumor growth/survival.
Paper: The Utility of Hedgehog Signaling Pathway Inhibition for Cancer. Solmaz Sahebjam, et al. Oncologist. 2012 Aug;17(8):1090-1099. PMC3425527, F1
Pathway figure: Hedgehog signalling
